MNXR132748: reaction in the MetaNetX namespace

Reaction: Dehydro-proline + O2 = pyrrole-2-carboxylate + H(+) + H2O2
Mass and charge balanced.
EC numbers: 1.5.3

The same reaction in each source database:
- SABIO-RK 6482: O2 + 3,4-Dehydro-L-proline = H2O2 + Pyrrole-2-carboxylate
